Intrinsic pathway of coagulation cascade, F11 activation
KEGG network element N01507, Homo sapiens
Type: Reference

Definition
F11 -- F12a -> F11a

Steps
(1) F11 is converted or moved to F11a (Coagulation factor XIa) by F12a (Coagulation factor XIIa).

Metabolites
  Coagulation factor XIIa (C03379)
  Coagulation factor XIa (C03262)

Genes
  F11; coagulation factor XI (GeneID 2160)

Network maps
  Coagulation cascade (nt06514)

Pathways
  Complement and coagulation cascades (hsa04610)

References
  Palta S et al. Overview of the coagulation system. Indian J Anaesth 58:515-23 (2014) doi:10.4103/0019-5049.144643
